Pyruvate Metabolism in Escherichia coli CFT073
Subsystem of ic_1306, a genome-scale metabolic model of Escherichia coli CFT073. It holds 11 reactions and 28 genes.

- Acetate + ATP + Coenzyme A → Acetyl-CoA + AMP + Diphosphate in the cytosol. Acetyl-CoA synthetase (EC 6.2.1.1), encoded by C_RS23960. Rhea 23179, 23178; KEGG R00235; MetaNetX MNXR95413.
- Acetaldehyde + Coenzyme A + Nicotinamide adenine dinucleotide ⇌ Acetyl-CoA + H+ + Nicotinamide adenine dinucleotide - reduced in the cytosol. Acetaldehyde dehydrogenase (acetylating) (EC 1.2.1.10), encoded by C_RS07975. Rhea 23290, 23291; KEGG R00228; MetaNetX MNXR95210.
- Coenzyme A + 2 Flavodoxin semi oxidized + Pyruvate ⇌ Acetyl-CoA + CO2 + 2 Flavodoxin reduced + H+ in the cytosol. Pyruvate synthase, encoded by (C_RS03625 and C_RS08565) or (C_RS16510 and C_RS08565). MetaNetX MNXR103064.
- Acetyl-CoA + Phosphate ⇌ Acetyl phosphate + Coenzyme A in the cytosol. Phosphotransacetylase (EC 2.3.1.8), encoded by C_RS13475 or C_RS14170. Rhea 19521, 19523; KEGG R00230; MetaNetX MNXR103319.
- Acetate + ATP ⇌ Acetyl phosphate + ADP in the cytosol. Acetate kinase (EC 2.7.2.15, 2.7.2.1), encoded by C_RS21390 or C_RS13470 or purT. Rhea 11354, 11355; KEGG R00315; MetaNetX MNXR95269.
- Ethanol + Nicotinamide adenine dinucleotide ⇌ Acetaldehyde + H+ + Nicotinamide adenine dinucleotide - reduced in the cytosol. Alcohol dehydrogenase (ethanol) (EC 1.1.1.71, 1.1.1.1), encoded by C_RS08970 or C_RS07975 or C_RS02160. Rhea 25292, 25290; KEGG R00754; MetaNetX MNXR95725.
- D-Lactate + Nicotinamide adenine dinucleotide ⇌ H+ + Nicotinamide adenine dinucleotide - reduced + Pyruvate in the cytosol. D-lactate dehydrogenase (EC 1.1.1.28), encoded by C_RS12635 or C_RS08580. Rhea 16370, 16371; KEGG R00704; MetaNetX MNXR101037.
- Coenzyme A + Pyruvate → Acetyl-CoA + Formate in the cytosol. Pyruvate formate lyase (EC 2.3.1.54), encoded by (C_RS04905 and pflB) or (C_RS04905 and C_RS18375) or (C_RS23205 and C_RS23210) or ((C_RS04905 and pflB) and C_RS14735). Rhea 11847, 11845; KEGG R00212; MetaNetX MNXR102514.
- Formate + H+ → CO2 + Hydrogen in the cytosol. Formate-hydrogen lyase, encoded by C_RS24035 and (C_RS15580 and C_RS15585 and hycE and hycD and C_RS15600 and C_RS15605). Rhea 27611, 27610; MetaNetX MNXR99594. Closed in the default model.
- Coenzyme A + Flavodoxin (oxidized) - obsolete + H+ + Pyruvate → Acetyl-CoA + CO2 + Flavodoxin (reduced) - obsolete in the cytosol. Pyruvate flavodoxin oxidoreductase (EC 1.2.7.-, 1.2.7.1), encoded by (C_RS03625 and C_RS08565) or (C_RS16510 and C_RS08565). KEGG R10866; MetaNetX MNXR102515.
- H+ + Oxaloacetate → CO2 + Pyruvate in the cytosol. Oxaloacetate decarboxylase (EC 4.1.1.3, 1.1.1.38, 1.1.1.40), encoded by C_RS10715. Rhea 15641, 15642; KEGG R00217; MetaNetX MNXR102097.